MNXR206253: reaction in the MetaNetX namespace

Reaction: 1-Eicosenoylglycerophosphocholine (Delta 11) ,Sn1-Lpc (20:1) (MNXM1560707) + R total 2 position (MNXM1563867) = Phosphatidylcholine (MNXM1564056) + H2O (WATER)
Not balanced or not checked.

The same reaction in each source database:
- VMH PCHOLN201_HSPLA2: Water + Phosphatidylcholine => h + R total 2 position + 1-Eicosenoylglycerophosphocholine (Delta 11) ,Sn1-Lpc (20:1)
